VSIG10L
Organism: Homo sapiens
Identifier: Q86VR7
Protein name: V-set and immunoglobulin domain-containing protein 10-like

Regulation collected from pathway and interaction resources:
AXL (Tyrosine-protein kinase receptor UFO) acts on VSIG10L [Cellinker; PMID 32589946]
GPC3 (Glypican-3) acts on VSIG10L [Cellinker; PMID 32589946]

Intercellular roles and location: adhesion, cell adhesion, cell surface, intracellular, plasma membrane, plasma membrane transmembrane, receptor, transmembrane